3,3'-Dithiodipropionate degradation pathway (EAWAG Biocatalysis/Biodegradation Database)

3,3'-Dithiodipropionate Pathway Map
3,3'-Dithiodipropionic Acid (DTDP) is a precursor to microbially synthesized polythioesters (PTEs). Tetrathiobacter mimigardefordensis strain DPN7(T) is able to use DTDP as the sole carbon source for growth. DTDP is first reduced to 3-mercaptopropionate (3-MP). 3-MP is one of the most frequently detected thiols in natural aquatic environments, and is also synthesized chemically for use as a bisphenol A cocatalyst. 3-MP is dioxygenated to 3-sulfinopropionate (3SP). After CoA ligation, the sulfino group is cleaved to form propionyl-CoA (Wübbeler et al., 2008).
Organisms known to start this pathway: Tetrathiobacter mimigardefordensis.

Reactions in order from the starting compound:
1. 3,3'-Dithiodipropionate ([O-]C(=O)CCSSCCC([O-])=O) + 2e- + 2H+ => 3-Mercaptopropionate ([O-]C(=O)CCS); catalysed by 3,3'-dithiodipropionate disulfide reductase (EC 1.8.1.-); rule bt0260: disubstituted Disulfide to two Thiols; reference: Wubbeler JH, Bruland N, Kretschmer K, Steinbuchel A. Appl Environ Microbiol (2008) 74(13): 4028-35.
2. 3-Mercaptopropionate ([O-]C(=O)CCS) + O2 => 3-Sulfinopropionate ([O-]C(=O)CCS([O-])=O); catalysed by 3-mercaptopropionate dioxygenase (EC 1.13.11.-); rule bt0407: Thiol to Sulfinate; reference: Wubbeler JH, Bruland N, Kretschmer K, Steinbuchel A. Appl Environ Microbiol (2008) 74(13): 4028-35.
3. 3-Sulfinopropionate ([O-]C(=O)CCS([O-])=O) + CoA-SH + ATP => 3-Sulfinopropionate-CoA (CC(C)(COP([O-])(=O)OP([O-])(=O)OCC1OC(C(O)C1OP([O-])([O-])=O)n1cnc2c(N)ncnc12)C(O)C(=O)NCCC(=O)NCCSC(=O)CCS([O-])=O) + H2O + ADP + Pi; catalysed by succinyl-CoA synthetase (EC 6.2.1.5); reference: Wubbeler JH, Bruland N, Kretschmer K, Steinbuchel A. Appl Environ Microbiol (2008) 74(13): 4028-35.
4. 3-Sulfinopropionate-CoA (CC(C)(COP([O-])(=O)OP([O-])(=O)OCC1OC(C(O)C1OP([O-])([O-])=O)n1cnc2c(N)ncnc12)C(O)C(=O)NCCC(=O)NCCSC(=O)CCS([O-])=O) + H2O => Propanoyl-CoA (CCC(=O)SCCNC(=O)CCNC(=O)C(O)C(C)(C)COP(O)(=O)OP(O)(=O)OCC1OC(C(O)C1OP(O)(O)=O)n1cnc2c(N)ncnc12) + HSO3-; catalysed by 3-sulfinopropionate-CoA desulfinase (EC 3.13.1.-); rule bt0195: substituted Sulfinate to Sulfite + RH; reference: Wubbeler JH, Bruland N, Kretschmer K, Steinbuchel A. Appl Environ Microbiol (2008) 74(13): 4028-35.

Text map:
                3,3'-Dithiodipropionate
   Tetrathiobacter mimigardefordensis strain DPN7(T)
                           |
                           |
                           | 3,3'-dithiodipropionate
                           | disulfide reductase
                           |
                           v
                 3-Mercaptopropionate
                           |
                           |
                           | 3-mercaptopropionate
                           | dioxygenase
                           |
                           v
	          3-Sulfinopropionate
                           |
                           |
                           | succinyl-CoA
                           | synthetase
                           |
                           v
                3-Sulfinopropionate-CoA
                           |
                           |
                           | 3-sulfinopropionate-CoA
                           | desulfinase
                           |
                           v
	             Propionyl-CoA
                           |
                           |
                           |
                           v
	             Intermediary
                      Metabolism
                        (KEGG)